Eugenol
Homo sapiens, Comparative Toxicogenomics Database, MeSH D005054

Eugenol results in increased expression of mRNA:
- AKR1B1, AKR1B10, AKR1C1, AKR1C3, CAT, FECH, FTL, G6PD, GCLC, GCLM, GPX3, GSR, HMOX1, MAFF, MAFG, MAFK, ME1, MGST1, MT1X, NQO1, PGD, PTGR1, SOD1, SOD2, SOD3, SRXN1, TXN2, TXNRD1, TXNRD2, UGT1A6 (PMID 20566472)
- ARL4C, BMP6, CALCRL, CCR7, CREM, CTSL, FCGR2B, FOSL2, GSK3B, HLA-B, MS4A7, NAMPT, NUP88, PDE4B, PICALM, PLAT, RGS1, RPL27A, SAT1, SDC2, SLC16A10, SLC2A3, STAT4, STAT5B, TNFAIP6, VDR (PMID 17374397)
- CCL3L1, CXCL1, CXCL8, CXCR4, HIF1A, IL1B, IL1R2, IL7R, MXD1, PMAIP1, TNFAIP3 (PMID 20713136)
- B2M, CCL13, CCL19, CCR5, GLYCAM1, ITGA6, ITGB1, TLR4 (PMID 17936526)
- CCL20, DUSP1, ICAM1, IL1A, PTGS2, SERPINB3, TNF (PMID 30806763)
- AKR1C2, GPAT3, SLC7A11, SQSTM1 (PMID 26198647)
- ATF3, DNAJB4, HSPA6, HSPH1 (PMID 23999411)
- CASP3, CASP7, CASP9 (PMID 30518369)
- CCL2, CCL3, CCL4 (PMID 15585374)
- AHRR, CYP1A1 (PMID 22686307)
- ALPL (PMID 22083529)
- CNR2 (PMID 35455454)
- E2F6 (PMID 15574415)
- MIR146A (PMID 37326882)
- NR1I2 (PMID 29933105)
- PPBP (PMID 23624239)
- RRM2B (PMID 21704725)
- UGDH (PMID 16292757)

Eugenol results in decreased expression of mRNA:
- ABCA6, ARHGAP17, BCLAF1, BUB1, CCL2, CCR2, CD36, DKC1, DLGAP5, EGR2, EMB, F13A1, FBXO9, FERRY3, GYPB, HEATR5B, HNRNPA3, IDI1, IPCEF1, KCNJ2, KIF23, MCTS1, MRPL35, MYB, PAICS, PRDX3, PTGER3, SEPTIN11, STAT1, ZBTB17 (PMID 17374397)
- E2F1, E2F2, E2F3, E2F4, E2F5 (PMID 15574415)
- CTNNB1, EPCAM, NOTCH1, POU5F1 (PMID 31926151)
- CYP1A1, CYP27A1, SLAMF1 (PMID 20713136)
- BCL2, IL1B (PMID 21939359)
- MMP2, MMP9 (PMID 30518369)
- SOD1, SOD2 (PMID 16101137)
- IBSP (PMID 21706355)
- NFE2L2 (PMID 31967339)
- PTGS2 (PMID 12757841)
- TP63 (PMID 17936526)

Eugenol results in decreased expression of protein:
- CD24, CD44, EPCAM, NOTCH1, POU5F1 (PMID 31926151)
- E2F1, E2F2, E2F3 (PMID 15574415)
- CDK6, RB1 (PMID 22686307)
- SOD1, SOD2 (PMID 16101137)
- CLEC4A (PMID 23624239)
- IBSP (PMID 21706355)

Eugenol results in increased expression of protein:
- CCL4 (PMID 18353026)
- CD274 (PMID 23624239)
- CD86 (PMID 12423654)
- CDKN1B (PMID 22686307)
- CXCL8 (PMID 25617811)
- ICAM1 (PMID 30806763)
- IL18 (PMID 23063874)
- NQO1 (PMID 17275817)

Eugenol results in increased activity of protein:
- CASP3, CASP9 (PMID 25455450)
- AHR (PMID 29191726)
- NQO1 (PMID 17275817)

Eugenol results in increased secretion of protein:
- CCL4, CXCL8, IL16 (PMID 30806763)
- CCL3 (PMID 23624239)

Eugenol affects the expression of mRNA:
- CREB1, NFKB1, TNF (PMID 20385217)

Eugenol results in decreased activity of protein:
- CYP1A1, CYP1B1 (PMID 17275817)
- KCNA5 (PMID 17720863)

Eugenol analog results in decreased activity of protein:
- GSTA1, GSTM1, GSTP1 (PMID 8620581)

Eugenol binds to protein:
- ESR1, ESR2 (PMID 12495555)

Eugenol affects the localization of protein:
- AHR (PMID 22686307)

Eugenol affects the expression of protein:
- NFE2L2 (PMID 17275817)

Eugenol results in increased mutagenesis of gene:
- TP53 (PMID 15576237)

Interactions in context:
- [Eugenol co-treated with acetyleugenol] inhibits the reaction [Tetrachlorodibenzodioxin results in increased activity of AHR protein] (PMID 29191726)
- [Eugenol co-treated with acetyleugenol] results in increased activity of AHR protein (PMID 29191726)
- Eugenol inhibits the reaction [9,10-Dimethyl-1,2-benzanthracene results in increased activity of AHR protein] (PMID 17275817)
- Eugenol inhibits the reaction [Tetrachlorodibenzodioxin results in increased activity of AHR protein] (PMID 29191726)
- Eugenol binds to and results in decreased activity of AR protein (PMID 20226658)
- [Eugenol results in increased activity of sulforaphane] which results in decreased expression of BCL2 (PMID 21382956)
- [sulforaphane results in increased activity of Eugenol] which results in decreased expression of BCL2 (PMID 21382956)
- CAT protein inhibits the reaction [[CYP2D6 protein co-treated with Copper] results in increased activity of Eugenol] (PMID 15576237)
- [Dicumarol results in decreased activity of NQO1 protein] inhibits the reaction [Eugenol results in increased expression of CD86 protein] (PMID 21742781)
- [caryophyllene co-treated with humulene co-treated with Eugenol co-treated with harpagoside] results in increased expression of CNR2 mRNA (PMID 35455454)
- Eugenol results in decreased expression of and affects the phosphorylation of and affects the localization of CTNNB1 protein (PMID 31926151)
- Acetylcysteine inhibits the reaction [Eugenol results in increased expression of CXCL8 mRNA] (PMID 21920952)
- Eugenol results in increased expression of and results in increased secretion of CXCL8 protein (PMID 23624239)
- [CYP1A1 protein co-treated with Copper] results in increased activity of Eugenol (PMID 15576237)
- Eugenol inhibits the reaction [9,10-Dimethyl-1,2-benzanthracene results in increased expression of CYP1A1 mRNA] (PMID 17275817)
- Eugenol inhibits the reaction [CYP1A1 protein results in increased metabolism of and results in increased activity of 9,10-Dimethyl-1,2-benzanthracene] (PMID 17275817)
- Eugenol inhibits the reaction [Tetrachlorodibenzodioxin results in increased expression of CYP1A1 mRNA] (PMID 29191726)
- [CYP1A2 protein co-treated with Copper] results in increased activity of Eugenol (PMID 15576237)
- Eugenol inhibits the reaction [9,10-Dimethyl-1,2-benzanthracene results in increased expression of CYP1B1 mRNA] (PMID 17275817)
- Eugenol inhibits the reaction [CYP1B1 protein results in increased metabolism of and results in increased activity of 9,10-Dimethyl-1,2-benzanthracene] (PMID 17275817)
- [CYP2C9 protein co-treated with Copper] results in increased activity of Eugenol (PMID 15576237)
- bathocuproine inhibits the reaction [[CYP2D6 protein co-treated with Copper] results in increased activity of Eugenol] (PMID 15576237)
- [CYP2D6 protein co-treated with Copper] results in increased activity of Eugenol (PMID 15576237)
- CYP2D6 protein results in increased metabolism of Eugenol (PMID 15576237)
- [CYP2D6 protein results in increased metabolism of Eugenol] which results in increased abundance of 2-hydroxychavicol (PMID 15576237)
- [Eugenol co-treated with Copper co-treated with CYP2D6 protein] results in increased abundance of 8-Hydroxy-2'-Deoxyguanosine (PMID 15576237)
- methional inhibits the reaction [[CYP2D6 protein co-treated with Copper] results in increased activity of Eugenol] (PMID 15576237)
- [CYP2E1 protein co-treated with Copper] results in increased activity of Eugenol (PMID 15576237)
- Eugenol inhibits the reaction [Estradiol binds to ESR1 protein] (PMID 12495555)
- Eugenol inhibits the reaction [Estradiol binds to ESR2 protein] (PMID 12495555)
- Eugenol results in increased expression of and results in increased secretion of IL16 protein (PMID 23624239)
- Eugenol inhibits the reaction [[Lipopolysaccharides co-treated with Tetradecanoylphorbol Acetate] results in increased secretion of IL1B protein] (PMID 21807015)
- Eugenol inhibits the reaction [Lipopolysaccharides results in increased expression of and results in increased secretion of IL1B protein] (PMID 17509409)
- Eugenol inhibits the reaction [Lipopolysaccharides results in increased expression of IL1B mRNA] (PMID 17509409)
- [Eugenol results in increased activity of sulforaphane] which results in decreased expression of IL1B (PMID 21382956)
- [sulforaphane results in increased activity of Eugenol] which results in decreased expression of IL1B (PMID 21382956)
- [caryophyllene co-treated with humulene co-treated with Eugenol co-treated with harpagoside] results in decreased expression of MMP13 mRNA (PMID 35455454)
- Eugenol promotes the reaction [NFE2L2 protein results in increased expression of NQO1 mRNA] (PMID 17275817)
- Eugenol inhibits the reaction [TNF protein results in increased activity of [NFKB1 protein binds to RELA protein]] (PMID 10871845)
- Eugenol analog binds to and results in increased activity of PPARG protein (PMID 20064974)
- Eugenol results in increased expression of and results in increased secretion of PPBP protein (PMID 23624239)
- Eugenol inhibits the reaction [[Lipopolysaccharides co-treated with Tetradecanoylphorbol Acetate] results in increased expression of PTGS2 mRNA] (PMID 21807015)
- Eugenol inhibits the reaction [[Lipopolysaccharides co-treated with Tetradecanoylphorbol Acetate] results in increased expression of PTGS2 protein] (PMID 21807015)
- Eugenol inhibits the reaction [Lipopolysaccharides results in increased expression of PTGS2 mRNA] (PMID 17509409)
- Acetylcysteine promotes the reaction [Eugenol results in decreased expression of SOD1 mRNA] (PMID 16101137)
- Glutathione promotes the reaction [Eugenol results in decreased expression of SOD1 mRNA] (PMID 16101137)
- Acetylcysteine promotes the reaction [Eugenol results in decreased expression of SOD2 mRNA] (PMID 16101137)
- Glutathione promotes the reaction [Eugenol results in decreased expression of SOD2 mRNA] (PMID 16101137)
- Eugenol inhibits the reaction [[Lipopolysaccharides co-treated with Tetradecanoylphorbol Acetate] results in increased secretion of TNF protein] (PMID 21807015)
- Eugenol inhibits the reaction [Lipopolysaccharides results in increased expression of and results in increased secretion of TNF protein] (PMID 17509409)
- Eugenol inhibits the reaction [Lipopolysaccharides results in increased expression of TNF mRNA] (PMID 17509409)
- Eugenol binds to and results in increased activity of TRPV3 protein (PMID 21593771)
- UGT1A1 protein results in increased glucuronidation of Eugenol (PMID 14557274)
- UGT1A10 protein results in increased glucuronidation of Eugenol (PMID 14557274)
- UGT1A7 protein results in increased glucuronidation of Eugenol (PMID 14557274)
- UGT1A8 protein results in increased glucuronidation of Eugenol (PMID 14557274)
- UGT1A9 protein results in increased glucuronidation of Eugenol (PMID 14557274)
- UGT2B15 protein results in increased metabolism of Eugenol (PMID 7835232)
- UGT2B15 protein SNP results in increased metabolism of Eugenol (PMID 12386133)
- UGT2B17 protein results in increased metabolism of Eugenol (PMID 8798464)

Effects on cell and tissue processes:
- Eugenol affects cell migration, in Langerhans Cells, Cell Line (PMID 22683935)
- Eugenol results in decreased cell population proliferation, in Keratinocytes, Cell Line (PMID 22686307)
- [aristolochic acid I affects cellular metabolic process] which results in decreased abundance of Eugenol, in Kidney, Cell Line (PMID 33212167)
- Eugenol results in increased cellular response to xenobiotic stimulus, in Myeloid Progenitor Cells, Cell Line, Tumor (PMID 23624239)
- Eugenol results in increased cellular response to xenobiotic stimulus, in Dendritic Cells, Cells, Cultured (PMID 23624239)
- Eugenol results in increased hemoglobin biosynthetic process, in K562 Cells (PMID 29447985)
- [linalool co-treated with Eucalyptol] promotes the reaction [Eugenol results in increased hemoglobin biosynthetic process], in K562 Cells (PMID 29447985)
- Eugenol results in increased keratinocyte activation, in Keratinocytes, Cell Line (PMID 26796489)
- Eugenol results in increased negative regulation of cell migration, in MCF-7 Cells, Neoplastic Stem Cells (PMID 31926151)
- Eugenol results in increased negative regulation of cell population proliferation, in Mammary Glands, Human, Cell Line, Tumor (PMID 30518369)
- Eugenol results in increased negative regulation of cell population proliferation, in MCF-7 Cells (PMID 31926151)
- Eugenol results in increased negative regulation of mitotic cell cycle, in MCF-7 Cells (PMID 31926151)
- Eugenol results in increased negative regulation of protein localization to nucleus, in MCF-7 Cells (PMID 31926151)
- [Eugenol results in increased negative regulation of protein localization to nucleus] which affects the localization of CTNNB1 protein, in MCF-7 Cells (PMID 31926151)
- Eugenol results in increased negative regulation of stem cell proliferation, in MCF-7 Cells, Neoplastic Stem Cells (PMID 31926151)
- Eugenol results in increased positive regulation of apoptotic DNA fragmentation, in MCF-7 Cells (PMID 31926151)
- Eugenol results in increased positive regulation of apoptotic process, in Mammary Glands, Human, Cell Line, Tumor (PMID 30518369)
- Eugenol results in increased positive regulation of calcium ion import across plasma membrane, in Podocytes, Cell Line (PMID 28945920)
- 1-(6-((3-methoxyestra-1,3,5(10)-trien-17-yl)amino)hexyl)-1H-pyrrole-2,5-dione inhibits the reaction [Eugenol results in increased positive regulation of cytosolic calcium ion concentration], in Neuroglia, Cell Line, Tumor (PMID 25455450)
- 2,5-di-tert-butylhydroquinone inhibits the reaction [Eugenol results in increased positive regulation of cytosolic calcium ion concentration], in Neuroglia, Cell Line, Tumor (PMID 25455450)
- bisindolylmaleimide I inhibits the reaction [Eugenol results in increased positive regulation of cytosolic calcium ion concentration], in Neuroglia, Cell Line, Tumor (PMID 25455450)
- capsazepine inhibits the reaction [Eugenol results in increased positive regulation of cytosolic calcium ion concentration], in Neuroglia, Cell Line, Tumor (PMID 25455450)
- Eugenol results in increased positive regulation of cytosolic calcium ion concentration, in Neuroglia, Cell Line, Tumor (PMID 25455450)
- Thapsigargin inhibits the reaction [Eugenol results in increased positive regulation of cytosolic calcium ion concentration], in Neuroglia, Cell Line, Tumor (PMID 25455450)
- Eugenol results in increased positive regulation of intrinsic apoptotic signaling pathway, in Neuroglia, Cell Line, Tumor (PMID 25455450)
- Eugenol results in increased positive regulation of leukocyte activation, in Leukocytes, Mononuclear (PMID 11312644)
- Eugenol results in decreased positive regulation of mitochondrial membrane potential, in Neuroglia, Cell Line, Tumor (PMID 25455450)
- Eugenol results in increased positive regulation of phospholipase C activity, in Neuroglia, Cell Line, Tumor (PMID 25455450)
- Eugenol results in increased positive regulation of reactive oxygen species biosynthetic process, in Neuroglia, Cell Line, Tumor (PMID 25455450)
- Eugenol results in increased positive regulation of release of cytochrome c from mitochondria, in Neuroglia, Cell Line, Tumor (PMID 25455450)
- Eugenol results in increased positive regulation of transcription from RNA polymerase II promoter in response to oxidative stress, in Keratinocytes, Cell Line (PMID 26796489, 32335162)
- 4-Aminopyridine affects the reaction [Eugenol inhibits the reaction [Serotonin results in increased vasoconstriction]], in Umbilical Arteries (PMID 35318036)
- Eugenol inhibits the reaction [barium chloride results in increased vasoconstriction], in Umbilical Arteries (PMID 35318036)
- Eugenol inhibits the reaction [Histamine results in increased vasoconstriction], in Umbilical Arteries (PMID 35318036)
- Eugenol inhibits the reaction [Nifedipine results in increased vasoconstriction], in Umbilical Arteries (PMID 35318036)
- Eugenol inhibits the reaction [Potassium Chloride results in increased vasoconstriction], in Umbilical Arteries (PMID 35318036)
- Eugenol inhibits the reaction [Serotonin results in increased vasoconstriction], in Umbilical Arteries (PMID 35318036)
- Glyburide affects the reaction [Eugenol inhibits the reaction [Serotonin results in increased vasoconstriction]], in Umbilical Arteries (PMID 35318036)
- Tetraethylammonium affects the reaction [Eugenol inhibits the reaction [Serotonin results in increased vasoconstriction]], in Umbilical Arteries (PMID 35318036)
